Organism: Homo sapiens
Source: HGNC, mainclass

Members (15):
- BET1, BET1L, BNIP1, GOSR1, GOSR2, SEC22A, SEC22B, SEC22C, SNAP23, SNAP25, SNAP29, USE1, VTI1A, VTI1B, YKT6

Category: SNAREs